RHEA:51480: (5Z,8Z,11Z,14Z)-eicosatetraenoate + reduced [NADPH--hemoprotein reductase] + O2 = 11,12-epoxy-(5Z,8Z,14Z)-eicosatrienoate + oxidized [NADPH--hemoprotein reductase] + H2O + H(+)

Left side:
- (5Z,8Z,11Z,14Z)-eicosatetraenoate [arachidonate]: CHEBI:32395; formula C20H31O2, charge -1; SMILES CCCCC/C=C\C/C=C\C/C=C\C/C=C\CCCC(=O)[O-]
- reduced [NADPH--hemoprotein reductase]: GENERIC:11964; reactive part FMNH2 (CHEBI:57618)
- O2 [dioxygen]: CHEBI:15379; formula O2, charge 0; SMILES O=O
Right side:
- 11,12-epoxy-(5Z,8Z,14Z)-eicosatrienoate [11,12-EET(1−)]: CHEBI:76625; formula C20H31O3, charge -1; SMILES CCCCC/C=C\CC1OC1C/C=C\C/C=C\CCCC(=O)[O-]
- oxidized [NADPH--hemoprotein reductase]: GENERIC:11965; reactive part FMN (CHEBI:58210)
- H2O [water]: CHEBI:15377; formula H2O, charge 0; SMILES O
- H(+) [hydron]: CHEBI:15378; formula H, charge 1; SMILES [H+]
Reaction SMILES (left to right): CCCCC/C=C\C/C=C\C/C=C\C/C=C\CCCC(=O)[O-].CC1=C(C)C=C2C(=C1)NC1=C(NC(=O)NC1=O)N2C[C@H](O)[C@H](O)[C@H](O)COP(=O)([O-])[O-].O=O>>CCCCC/C=C\CC1OC1C/C=C\C/C=C\CCCC(=O)[O-].CC1=C(C)C=C2C(=C1)/N=C1/C(=O)[N-]C(=O)N=C1N2C[C@H](O)[C@H](O)[C@H](O)COP(=O)([O-])[O-].[H]O[H].[H+]
Status: approved, chemically balanced.
Gene Ontology function: GO:0008405 arachidonate 11,12-epoxygenase activity
General form of 2 reaction(s):
- (5Z,8Z,11Z,14Z)-eicosatetraenoate + reduced [NADPH--hemoprotein reductase] + O2 = (11S,12R)-epoxy-(5Z,8Z,14Z)-eicosatrienoate + oxidized [NADPH--hemoprotein reductase] + H2O + H(+) (RHEA:49876)
- (5Z,8Z,11Z,14Z)-eicosatetraenoate + reduced [NADPH--hemoprotein reductase] + O2 = (11R,12S)-epoxy-(5Z,8Z,14Z)-eicosatrienoate + oxidized [NADPH--hemoprotein reductase] + H2O + H(+) (RHEA:49880)

Enzymes curated in Swiss-Prot (4 proteins, 2 organisms):
- Homo sapiens (Human): CYP2C9, Cytochrome P450 2C9 (P11712; physiological direction left-to-right; experimental; PMID:9866708)
- Mus musculus (Mouse): Cyp4a14, Cytochrome P450 4A14 (O35728; physiological direction left-to-right; experimental; PMID:17112342); Cyp2c38, Cytochrome P450 2C38 (P56655; physiological direction left-to-right; experimental; PMID:9721182); Cyp2c39, Cytochrome P450 2C39 (P56656; physiological direction left-to-right; experimental; PMID:9721182)

Literature: PMID:17112342, PMID:9866708, PMID:9721182
